Hs6st3: innate immunity interactions
Curated in InnateDB. Organism: Mus musculus.

- Zfp322a interacts with Hs6st3 (physical association; Hs6st3 dna). chromatin immunoprecipitation array, embryonic stem cell line, PMID 24550733